AUS1 (SGD:S000005537)
Organism: Saccharomyces cerevisiae S288C
Type: Gene Ontology causal activity model

Annotated activities:
- AUS1 has ABC-type sterol transporter activity [PMID 21521689]
- AUS1 acts in sterol import [PMID 21110944]
Other statements:
- AUS1 (located in cell periphery) [PMID 26928762]
- AUS1 (located in mitochondrion) [PMID 16823961]
- AUS1 (located in plasma membrane) [PMID 21521689]